GMP biosynthesis in Escherichia coli (strain K12 / MC4100 / BW2952)

Class: Purine metabolism

Sub-pathway: GMP from XMP (L-Gln route)
Step 1 of 1: GMP synthase [glutamine-hydrolyzing], gene guaA (BWG_2271), UniProt C4ZX82, EC 6.3.5.2
  XMP + L-glutamine + ATP + H2O = GMP + L-glutamate + AMP + diphosphate + 2 H(+) [RHEA:11680]
  Function: Catalyzes the synthesis of GMP from XMP.
  Evidence for the pathway: by sequence model
